Curated chemical-gene interactions, Comparative Toxicogenomics Database
Organism: Homo sapiens

Interactions in context:
- the compound inhibits the reaction [2,2',4,4'-tetrabromodiphenyl ether results in increased expression of IL1B mRNA] (PMID 37357614)
- the compound inhibits the reaction [[Cadmium co-treated with 2,2',4,4'-tetrabromodiphenyl ether] results in increased expression of IL1B mRNA] (PMID 37357614)
- the compound inhibits the reaction [Cadmium results in increased expression of IL1B mRNA] (PMID 37357614)
- the compound inhibits the reaction [3-monochloropropane-1, 2 diol ester results in increased expression of LDHA protein] (PMID 38408632)
- the compound affects the reaction [[Cadmium co-treated with 2,2',4,4'-tetrabromodiphenyl ether] results in increased expression of MLKL mRNA] (PMID 37357614)
- the compound inhibits the reaction [2,2',4,4'-tetrabromodiphenyl ether results in increased expression of MLKL mRNA] (PMID 37357614)
- the compound inhibits the reaction [3-monochloropropane-1, 2 diol ester results in increased expression of and results in increased phosphorylation of MLKL protein] (PMID 38408632)
- the compound inhibits the reaction [Cadmium results in increased expression of MLKL mRNA] (PMID 37357614)
- the compound affects the reaction [[Cadmium co-treated with 2,2',4,4'-tetrabromodiphenyl ether] results in decreased expression of RIPK1 mRNA] (PMID 37357614)
- the compound inhibits the reaction [2,2',4,4'-tetrabromodiphenyl ether results in decreased expression of RIPK1 mRNA] (PMID 37357614)
- the compound inhibits the reaction [Cadmium results in decreased expression of RIPK1 mRNA] (PMID 37357614)
- the compound inhibits the reaction [2,2',4,4'-tetrabromodiphenyl ether results in increased expression of RIPK3 mRNA] (PMID 37357614)
- the compound inhibits the reaction [3-monochloropropane-1, 2 diol ester results in increased expression of RIPK3 protein] (PMID 38408632)
- the compound inhibits the reaction [[Cadmium co-treated with 2,2',4,4'-tetrabromodiphenyl ether] results in increased expression of RIPK3 mRNA] (PMID 37357614)
- the compound inhibits the reaction [Cadmium results in increased expression of RIPK3 mRNA] (PMID 37357614)
- the compound affects the reaction [[Cadmium co-treated with 2,2',4,4'-tetrabromodiphenyl ether] results in increased expression of TNF mRNA] (PMID 37357614)
- the compound affects the reaction [Cadmium results in increased expression of TNF mRNA] (PMID 37357614)
- the compound inhibits the reaction [2,2',4,4'-tetrabromodiphenyl ether results in increased expression of TNF mRNA] (PMID 37357614)

Effects on cell and tissue processes:
- [N-(1,2,3,5,6,7-hexahydro-S-indacen-4-ylcarbamoyl)-4-(2-hydroxy-2-propanyl)-2-furansulfonamide co-treated with the compound] inhibits the reaction [[bisphenol AF results in increased cell death] which results in increased lactate dehydrogenase activity], in Blood Platelets, Extracellular Space (PMID 33662508)
- the compound inhibits the reaction [bisphenol AF results in decreased cellular metabolic process], in Blood Platelets (PMID 33662508)
- the compound inhibits the reaction [epinecidin-1, Epinephelus coioides results in decreased cellular metabolic process], in Astrocytes, Cell Line, Tumor (PMID 31758921)
- the compound inhibits the reaction [Ethanol results in decreased cellular metabolic process], in Hepatocytes, Cell Line, Transformed (PMID 34474091)
- [N-(1,2,3,5,6,7-hexahydro-S-indacen-4-ylcarbamoyl)-4-(2-hydroxy-2-propanyl)-2-furansulfonamide co-treated with the compound] inhibits the reaction [bisphenol AF results in increased lactate dehydrogenase activity], in Blood Platelets, Extracellular Space (PMID 33662508)

Compound: GSK872 (MeSH C000633405)
